MNXR200115: reaction in the MetaNetX namespace

Reaction: acetyl-CoA + 5 malonyl-CoA + a holo [Fma polyketide synthase] + 10 H(+) + 5 NADPH = 5 CO2 + dodecapentaenoyl-[Fma polyketide synthase] + 5 NADP(+) + 6 CoA + 5 H2O
Mass and charge balanced.
Compounds:
- acetyl-CoA (MNXM1104266; chebi:57288), C23H34N7O17P3S, charge -4, SMILES CC(=O)SCCNC(=O)CCNC(=O)[C@H](O)C(C)(C)COP(=O)([O-])OP(=O)([O-])OC[C@H]1O[C@@H](N2C=NC3=C2N=CN=C3N)[C@H](O)[C@@H]1OP(=O)([O-])[O-]
- malonyl-CoA (MNXM1106093; chebi:57384), C24H33N7O19P3S, charge -5, SMILES CC(C)(COP(=O)([O-])OP(=O)([O-])OC[C@H]1O[C@@H](N2C=NC3=C2N=CN=C3N)[C@H](O)[C@@H]1OP(=O)([O-])[O-])[C@@H](O)C(=O)NCCC(=O)NCCSC(=O)CC(=O)[O-]
- a holo [Fma polyketide synthase] (MNXM1562881; metacycM:Fma-PKS), C14H25N3O8PS*2, charge -1, SMILES [*]N[C@@H](COP(=O)([O-])OCC(C)(C)[C@@H](O)C(=O)NCCC(=O)NCCS)C([*])=O
- H(+) (MNXM1; mnx:PROTON), H, charge 1, SMILES [H+]
- NADPH (MNXM738702; chebi:57783), C21H26N7O17P3, charge -4, SMILES NC(=O)C1=CN([C@@H]2O[C@H](COP(=O)([O-])OP(=O)([O-])OC[C@H]3O[C@@H](N4C=NC5=C4N=CN=C5N)[C@H](OP(=O)([O-])[O-])[C@@H]3O)[C@@H](O)[C@H]2O)C=CC1
- CO2 (MNXM13; chebi:16526), CO2, charge 0, SMILES O=C=O
- dodecapentaenoyl-[Fma polyketide synthase] (MNXM1562857; metacycM:Dodecapentaenoyl-Fma-PKS), C26H37N3O9PS*2, charge -1, SMILES [*]N[C@@H](COP(=O)([O-])OCC(C)(C)[C@@H](O)C(=O)NCCC(=O)NCCSC(=O)/C=C/C=C/C=C/C=C/C=C/C)C([*])=O
- NADP(+) (MNXM5; chebi:58349), C21H25N7O17P3, charge -3, SMILES NC(=O)C1=CC=C[N+]([C@@H]2O[C@H](COP(=O)([O-])OP(=O)([O-])OC[C@H]3O[C@@H](N4C=NC5=C4N=CN=C5N)[C@H](OP(=O)([O-])[O-])[C@@H]3O)[C@@H](O)[C@H]2O)=C1
- CoA (MNXM727276; chebi:57287), C21H32N7O16P3S, charge -4, SMILES CC(C)(COP(=O)([O-])OP(=O)([O-])OC[C@H]1O[C@@H](N2C=NC3=C2N=CN=C3N)[C@H](O)[C@@H]1OP(=O)([O-])[O-])[C@@H](O)C(=O)NCCC(=O)NCCS
- H2O (WATER; mnx:WATER), H2O, charge 0, SMILES [H]O[H]
EC numbers: 2.3.1

The same reaction in each source database:
- MetaCyc RXN-23545: a holo [Fma polyketide synthase] + acetyl-CoA + 5 malonyl-CoA + 5 NADPH + 10 H+ => dodecapentaenoyl-[Fma polyketide synthase] + 6 coenzyme A + 5 CO2 + 5 H2O + 5 NADP+
